isoprene biosynthesis II (engineered)

Organisms with evidence: Enterococcus faecalis, Methanosarcina mazei, Populus alba, Saccharomyces cerevisiae
Source: PlantCyc 17.0

Identifier: PWY-7391
Pathway class: Hemiterpene Biosynthesis
Linked pathways: acetyl-CoA -> pyruvate decarboxylation to acetyl CoA I; (2E,6E)-farnesyl pyrophosphate -> phytosterol biosynthesis (plants) -> capsidiol biosynthesis -> cholesterol biosynthesis I
Expected taxonomic range: Archaea; Metazoa; Fungi; Bacteria; Viridiplantae
References: PMID 17921528, 19183288

Summary:
General Background Isoprene is a volatile compound produced by many plants. The yearly production of isoprene emissions by vegetation is around 600 million tonnes (with half of it coming from tropical broadleaf trees), making it about a third of all hydrocarbons released into the atmosphere. Isoprene is incorporated into cell membranes in response to heat stress, and its stabilizing effect confers some tolerance to heat spikes. Its emission increases dramatically with temperature and maximizes at around 40 °C. Thus, it is thought that isoprene protects plants against heat stress [PMID 17921528]. It also confers some resistance to reactive oxygen species [PMID 19183288]. Isoprene is a common structural motif in biological polymers, although those compounds (isoprenoids) are not derived from isoprene, but instead are synthesized from dimethylallyl diphosphate and its isomer isopentenyl diphosphate. Isoprene is used to produce a diverse range of industrial products including a wide variety of specialty elastomers used in surgical gloves, motor mounts and fittings, rubber bands, golf balls, and shoes. It is also used as a component of Styrene-isoprene-styrene block copolymers that form an essential part of most hot-melt pressure-sensitive adhesive formulations, and of cis-polyisoprene or synthetic rubber, which is used in tire manufacturing. About This Pathway The production of isoprene by engineered bacteria from renewable feedstocks offers the opportunity to deliver a sustainable manufacturing process to supply isoprene for its many current uses. This biosynthetic pathway, expressed in Escherichia coli BL21, has been developed by Genencor. The pathway relies on supply of acetyl-CoA from the native glycolysis pathway. The immediate precursor to isoprene, dimethylallyl diphosphate, which can be produced by two potential pathways - the mevalonate pathway (MVA pathway) and the methylerythritol phosphate pathway I (MEP pathway), is produced here by the mevalonate pathway, which does not exist natively in Escherichia coli. The MVA pathway was cloned as two synthetic operons - the upper part of the pathway, consisting of the conversion of acetyl-CoA to (R)-mevalonate, and the lower part of the pathway, producing dimethylallyl diphosphate from (R)-mevalonate. The last part of the engineered pathway consists of a cloned plant isoprene synthase. The first synthetic operon, encoding enzymes of the upper pathway, consists of two genes from the bacterium Enterococcus faecalis. The mvaE gene encodes a bifunctional protein that catalyzes both the first and third enzymatic steps in the pathway. The mvaS gene encodes the enzyme that catalyzes the second enzymatic step. The combined action of both enzymes produces one molecule of (R)-mevalonate from three molecules of acetyl-CoA. The second synthetic operon, encoding the enzymes of the lower MVA pathway, consists of four genes from the yeast Saccharomyces cerevisiae. In addition, this operon includes the gene encoding mevalonate kinase from the archaeon Methanosarcina mazei Go1, since the archaeal enzyme is free of the feedback inhibition that characterizes the homologous eukaryotic and bacterial enzymes. All of these genes have been integrated into the Escherichia coli chromosome. The last part of the pathway consists of the gene encoding isoprene synthase in the tree Populus alba, which was found to produce a higher titer than the only other isoprene synthase for which sequence is available at as of 2013, from the Asian vine kudzu (Pueraria montana). The gene was introduced to the host bacterium on a second plasmid. The pathway described here produced a titer of approximately 30 g/L in 40 h of fermentation. By adding a constitutively expressed pgl gene from Escherichia coli K-12 substr. MG1655, to compensate for the low activity of the enzyme in the Escherichia coli BL21 host strain, the titer increased to greater than 60 g/L, with a cell productivity of 0.85 g isoprene/g dry cell weight.

Steps:
1. 2 acetyl-CoA <=> acetoacetyl-CoA + coenzyme A (EC 2.3.1.16, 2.3.1.9; ACETYL-COA-ACETYLTRANSFER-RXN)
   enzyme: acetoacetyl-CoA thiolase [Arabidopsis thaliana], encoded by AACT1 (AT5G47720); evidence: PMID 22332816. Note: AACT1 has acetoacetyl-CoA thiolase activity based on its ability to complement a yeast Δerg10 mutant and in vitro assays using recombinant protein. Compared to its Arabidopsis ortholog AACT2, it has a 6-fold lower catalytic efficiency in vitro (kcat of 87 +/- 5 vs. 503 +/- 26 min -1). In Arabidopsis, acetoacetyl-CoA thiolases plays a major role in providing the necessary acetoacetyl-CoA for the cytosolic mevalonate pathway for isoprenoid production. However, given its higher catalytic efficiency and higher level of protein expression throughout much of the plant, AACT2 appears to be the dominant enzyme in vivo. Consistent with this hypothesis RNAi plants with reduced levels of AACT2 have root phytosterol profiles that differ both qualitatively and quantitatively from wild type plants and accompanying phenotypic abornmalities such as decreased cell number, decreased cell size, increased sterility, and reduced seed yield. In addition, aact2 mutants have defects in embryogenesis and male gamete formation. Meanwhile, aact1 mutant plants appear normal and have no obvious aberrant phenotypes. AACT1 promoter GUS experiments suggest that AACT1 expression is likely highest in the vascular system of various organs.
   enzyme: acetoacetyl-CoA thiolase [Arabidopsis thaliana], encoded by AACT2 (AT5G48230); evidence: PMID 22332816. Note: AACT2 has acetoacetyl-CoA thiolase activity based on its ability to complement a yeast Δerg10 mutant and in vitro assays using recombinant protein. Compared to its Arabidopsis ortholog, AACT1, it has a 6-fold higher catalytic efficiency in vitro (kcat of 503 +/- 26 vs. 87 +/- 5 min -1). In Arabidopsis, this enzyme likely plays a major role in providing the necessary acetoacetyl-CoA for the cytosolic mevalonate pathway for isoprenoid production. Consistent with this hypothesis RNAi plants with reduced levels of AACT2 have root phytosterol profiles that differ both qualitatively and quantitatively from wild type plants and accompanying phenotypic abornmalities such as decreased cell number, decreased cell size, increased sterility, and reduced seed yield. In addition, aact2 mutants have defects in embryogenesis and male gamete formation. The transcript expression pattern of AACT2 correlates with many of the observed phenotypic defects as high levels of AACT2 promoter-driven GUS expression can be detected in root tips, top stems, young leaves, and anthers. Its protein levels also seem to be higher that that of AACT1 in most parts of the plant.
2. acetoacetyl-CoA + H2O + acetyl-CoA => H+ + coenzyme A + (S)-3-hydroxy-3-methylglutaryl-CoA (EC 2.3.3.10; HYDROXYMETHYLGLUTARYL-COA-SYNTHASE-RXN)
   enzyme: 3-hydroxy-3-methylglutaryl coenzyme A synthase [Arabidopsis thaliana], encoded by BAP1 (AT4G11820); evidence: PMID 8566777, 1685759, 8123686, 15233626. Note: The Arabidopsis thaliana BAP1 gene was heterologously expressed in the Saccharomyces cerevisiae erg11 (deficient in hydroxymethylglutaryl-CoA synthase (HMGS) activity) and erg10 (deficient in acetyl-CoA C-acetyltransferase (AACT) activity). The Arabidopsis gene was only able to complement the erg11 mutation and is therefore thought to only have HMGS activity, although it had been previously postulated that in plants both reactions were catalyzed by a single enzyme. The isolation and characterization of hydroxymethylglutaryl-CoA synthase from Brassica juncea demonstrates that the two consecutive steps are carried out by two independent proteins.
3. 2 H+ + 2 NADPH + (S)-3-hydroxy-3-methylglutaryl-CoA <=> 2 NADP+ + coenzyme A + (R)-mevalonate (EC 1.1.1.34; 1.1.1.34-RXN)
   enzyme: 3-hydroxy-3-methylglutaryl coenzyme A reductase [Arabidopsis thaliana], encoded by HMG1 (AT1G76490); located in endoplasmic reticulum lumen, vacuole, cytoplasm; evidence: PMID 2649893, 15618432. Note: The Arabidopsis thaliana HMG1 gene was heterologously expressed in the Saccharomyces cerevisiae hmg- (this strain lacks both hydroxymethylglutaryl-CoA (HMG-CoA) reductase isozymes and is therefore devoid of HMG-CoA reductase activity). The Arabidopsis gene was only able to complement the hmg- mutation and is therefore thought to only have HMG-CoA reductase activity. The HMG1 was found within the ER, and bound to sperical structures located in the cytoplasm and within the central vacuole of differentiating cotyledon cells
4. (R)-mevalonate + ATP <=> H+ + (R)-5-phosphomevalonate + ADP (EC 2.7.1.36; MEVALONATE-KINASE-RXN)
   enzyme: mevalonate kinase [Catharanthus roseus], gene not recorded; evidence: PMID 10221996. Note: A protein with mevalonate kinase activity was partially purified from cell suspension cultures of catharanthus roseus.
   enzyme: mevalonate kinase [Arabidopsis thaliana], encoded by MVK (AT5G27450); evidence: PMID 10794536, 7958957. Note: The Arabidopsis thaliana MVK gene was heterologously expressed in two Saccharomyces cerevisiae mutant strains, the temperature-sensitive mutant AO123 (MATα, erg12-1, ura3-1) and a strain containing a disrupted erg12 copy. The Arabidopsis gene restored growth for both strains albeit not to wildtype levels. Mevalonate kinase activity was also detected when the Arabidopsis gene was heterologously expressed in E. coli.
5. (R)-5-phosphomevalonate + ATP <=> (R)-mevalonate pyrophosphate + ADP (EC 2.7.4.2; PHOSPHOMEVALONATE-KINASE-RXN)
   enzyme: phosphomevalonate kinase [Catharanthus roseus], gene not recorded; evidence: PMID 10221996. Note: A protein with phosphomevalonate kinase activity was partially purified from cell suspension cultures of catharanthus roseus. The assay used to determine phosphomevalonate kinase activity is not very accurate as 5-phosphomevalonate acts as a substrate for non-specific phosphatases, thereby competing for the kinase reaction.
6. (R)-mevalonate pyrophosphate + ATP => phosphate + CO2 + 3-methylbut-3-en-1-yl pyrophosphate + ADP (EC 4.1.1.33; DIPHOSPHOMEVALONTE-DECARBOXYLASE-RXN)
   enzyme: mevalonate diphosphate decarboxylase [Arabidopsis thaliana], gene not recorded; evidence: PMID 10344201. Note: The Arabidopsis thaliana MVK gene was heterologously expressed in two Saccharomyces cerevisiae mutant strains, the temperature-sensitive mutant MN19-34 (MATα, erg19-34, ura3-1, trp1-1) and a strain containing a disrupted erg19 copy. The Arabidopsis gene restored growth for both strains albeit not to wildtype levels. The protein is therefore thought to act as mevalonate diphosphate decarboxylase in the mevalonate pathway. Yeast two-hybrid studied showed that the protein forms a homodimeric complex. Incidentally, it was also shown to be able to interact with its Saccharomyces homolog to form a heterodimer.
7. 3-methylbut-3-en-1-yl pyrophosphate <=> prenyl pyrophosphate (EC 5.3.3.2; IPPISOM-RXN)
   enzyme: isopentenyl diphosphate isomerase [Arabidopsis thaliana], encoded by IPP2 (AT3G02780); evidence: PMID 9484444, 18303110. Note: The Arabidopsis thaliana IPP2 gene was heterologously expressed in E. coli. Clarified crude extracts containing IPP2 were shown to possess isopentenyl diphosphate (IPP) isomerase activity, well above background levels. This enzyme allows for the interconversion of IPP with dimethylallyldiphosphate (DMAPP). There is genetic evidence that this protein functions in the mevalonate pathway I (eukaryotes and bacteria) but not the MEP biosynthetic pathway.
   enzyme: isopentenyl-diphosphate delta-isomerase [Arabidopsis thaliana], encoded by IPP2 (AT3G02780); evidence: PMID 9484444, 18303110. Note: The Arabidopsis thaliana IPP2 gene was heterologously expressed in E. coli. Clarified crude extracts containing IPP2 were shown to possess isopentenyl diphosphate (IPP) isomerase activity, well above background levels. This enzyme allows for the interconversion of IPP with dimethylallyldiphosphate (DMAPP). There is genetic evidence that this protein functions in the mevalonate pathway I (eukaryotes and bacteria) but not the MEP biosynthetic pathway.
   enzyme: isopentenyl pyrophosphate isomerase [Capsicum annuum], gene not recorded. Note: The enzyme was isolated by affinity chromatography and purified to homogeneity from Capsicum chromoplasts. In chromoplasts, this protein behaves as an intergral component of the phytoene synthase complex involved in superpathway of carotenoid biosynthesis in plants. The enzyme is devoid of prenyltransferase activity.
   enzyme: isopentenyl diphosphate isomerase [Arabidopsis thaliana], encoded by IPP1 (AT5G16440); evidence: PMID 9484444, 18303110. Note: The Arabidopsis thaliana IPP1 gene was heterologously expressed in E. coli. Clarified crude extracts containing IPP1 were shown to possess isopentenyl diphosphate (IPP) isomerase activity, well above background levels. This enzyme allows for the interconversion of IPP with dimethylallyldiphosphate (DMAPP). There is genetic evidence that this protein functions in the mevalonate pathway I (eukaryotes and bacteria) but not the MEP biosynthetic pathway.
   enzyme: isopentenyl-diphosphate delta-isomerase [Arabidopsis thaliana], encoded by IPP1 (AT5G16440); evidence: PMID 9484444, 18303110. Note: The Arabidopsis thaliana IPP1 gene was heterologously expressed in E. coli. Clarified crude extracts containing IPP1 were shown to possess isopentenyl diphosphate (IPP) isomerase activity, well above background levels. This enzyme allows for the interconversion of IPP with dimethylallyldiphosphate (DMAPP). There is genetic evidence that this protein functions in the mevalonate pathway I (eukaryotes and bacteria) but not the MEP biosynthetic pathway.
8. prenyl pyrophosphate => isoprene + pyrophosphate (EC 4.2.3.27; 4.2.3.27-RXN)
   enzyme: isoprene synthase [Populus trichocarpa], encoded by IspS; evidence: PMID 15848197, 17921528, 7768893. Note: ** Please note that this enzyme was characterized from Populus alba. Isoprene synthase is the final enzyme in the isoprene biosynthesis pathway. As such, it is a key regulator of isoprene emissions from plants (rev in ). This enzyme has a transit peptide that is capable of targeting GFP to chloroplasts, suggesting that the native enzyme is present in that organelle. When a truncated form of isoprene synthase lacking the transit peptide is expressed in vitro it synthesizes isoprene. The Km of the enzyme for DMAPP is quite high, but the value is similar for an isoprene synthase studied in P.tremuloides. Both enzymes appear to be Mg2+-dependent, but this enzyme can also show reduced activity (~20-30%) with Mn2+ and Co2+ in vitro. IspS transcript levels are up-regulated in response to both heat (40 deg C) and continuous light whereas they are down-regulated in the dark. Not surprisingly based on its expression pattern, this enzyme has a relatively high temperature optimum. In addition, this gene appears to expressed at much higher levels in leaves than in stems and roots in accordance with the observed isoprene emission from leaves.

Genes (8): AACT1, AACT2, BAP1, HMG1, MVK, IPP2, IPP1, IspS
